Regulon: MFG1 regulon
Species: Saccharomyces cerevisiae S288c
Database: YEASTRACT+
Systematic name: YDL233W
Product: Mfg1p
Targets: 1 genes: 1 with DNA binding evidence, 0 with expression evidence, 0 with both
Sign: positive means that the factor raises the gene's expression

Multiplex calling card analysis (direct evidence; Mayhew 2014, PMID 25009286). Strain S288c. Condition: Nitrogen starvation. Genes bound (1):
FLO11
